Organism: Homo sapiens

Steps:

1. NEIL3 D132V does not cleave 5-guanidinohydantoin (Gh)
NEIL3 D132V is a NEIL3 disease variant caused by a missense mutation that results in the substitution of aspartic acid residue (D) at position 132 to valine (V). NEIL3 D132V is unable to cleave 5-guanidinohydantoin (Gh) from oxidatively damaged DNA. Individuals harbouring a homozygous NEIL3 D132V mutation are predisposed to development of autoimmune diseases (Massaad et al. 2016). Primary fibroblasts from a patient with a NEIL3 D132V homozygous mutation show an increase in telomere loss compared to control wild type fibroblasts derived from the patient's healthy sibling (Zhou et al. 2017).
Failed reaction: it does not take place, and no products form. Normal inputs: NEIL3 D132V:Gh-DNA
Location: nucleoplasm
Where:
  NEIL3 D132V:Gh-DNA = complex of Gh-DNA, NEIL3 D132V
  Gh-DNA = any of Gh-dsDNA, Gh-ssDNA
Evidence (PubMed): 27760045, 28854357

Genes (1): NEIL3

These steps make up the pathway: Defective Base Excision Repair Associated with NEIL3
Reactome R-HSA-9629232

Part of: Diseases of Base Excision Repair

NEIL3 is a DNA N-glycosylase involved in base excision repair (BER), the primary repair pathway for oxidative DNA damage. NEIL3 can detect and remove oxidized guanine, in the form of 5-guanidinohydatoin and spiroiminodihydantoin, and oxidized thymine, in the form of thymine glycol. NEIL3 has a preference for single strand DNA (ssDNA) and is implicated in repair of oxidative DNA damage at telomeres (Zhou et al. 2013). A NEIL3 disease variant NEIL3 D132 is unable to cleave 5 guanidinohydantoin (Gh) from oxidatively damaged DNA. Individuals harboring a NEIL3 D132V homozygous mutation are predisposed to development of autoimmune diseases (Massaad et al. 2016) and NEIL3 depletion is also associated with an increase in telomere damage and loss (Zhou et al. 2017). NEIL3 unhooks DNA interstrand cross-links (ICLs) during DNA replication. NEIL3 resolves psoralen- and abasic site-induced ICLs in a Fanconi anemia (FA) pathway-independent manner (Semlow et al. 2016, Martin et al. 2017).
A polymorphism in one of the NEIL3 gene splice sites may increase the risk of myocardial infarction (Skarpengland et al. 2015). NEIL3 expression in the heart increases after heart failure in humans and after myocardial infarction in mouse disease models. Neil3 knockout mice show increased mortality after myocardial infarction, but there is no increase in the amount of DNA damage in Neil3 knockout hearts. In the heart, NEIL3 may function in the epigenetic regulation of gene expression and facilitate transcriptional response to myocardial infarction (Olsen et al. 2017). NEIL3 mRNA expression is increased in human carotid plaques and Neil3 deficiency accelerates plaque formation in Apoe knockout mice, but it appears that this is not correlated with oxidative DNA damage (Skarpengland et al. 2016).
The function of NEIL3 in removal of hydantoins from single strand DNA may be important for removal of replication blocks in proliferating cells. Mouse embryonic fibroblasts and neuronal stem cell derived from Neil3 knockout mouse embryos show decreased proliferation capacity and increased sensitivity to DNA damaging agents (Rolseth et al. 2013). NEIL3 may be required for maintenance of adult neurogenesis, as Neil3 knockout mice exhibit learning and memory deficits and synaptic irregularities in the hippocampus (Regnell et al. 2012). In addition, NEIL3 deficient neuronal stem cells exhibits signs of premature senescence (Reis and Hermanson 2012) and Neil3 knockout mice show reduced ability to augment neurogenesis to repair damage induced hypoxia ischemia (Sejersted et al. 2011).
Mice that are triple knockout for Neil1, Neil2 and Neil3 do not show a predisposition to tumour formation or changes in telomere length (Rolseth et al. 2017).
Evidence (PubMed): 29234069, 27760045, 27693351, 28663564, 22564741, 25703835, 27328939, 22065741, 28854357, 28052262, 23305905, 23926102, 22959434